7,8-dihydroneopterin triphosphate biosynthesis in Dehalococcoides mccartyi (strain ATCC BAA-2266 / KCTC 15142 / 195) (Dehalococcoides ethenogenes (strain 195))

Class: Cofactor biosynthesis

Sub-pathway: 7,8-dihydroneopterin triphosphate from GTP
Step 1 of 1: GTP cyclohydrolase 1, gene folE (DET1204), UniProt Q3Z782, EC 3.5.4.16
  GTP + H2O = 7,8-dihydroneopterin 3'-triphosphate + formate + H(+) [RHEA:17473]
  Evidence for the pathway: by sequence model
